A KEGG ortholog group

## Pathways
* Natural killer cell mediated cytotoxicity (map04650)
* Th1 and Th2 cell differentiation (map04658)
* Th17 cell differentiation (map04659)
* T cell receptor signaling pathway (map04660)
* Chagas disease (map05142)
* Epstein-Barr virus infection (map05169)
* Human immunodeficiency virus 1 infection (map05170)
* PD-L1 expression and PD-1 checkpoint pathway in cancer (map05235)

## Diseases
* T-B+Severe combined immunodeficiency (H00091)

## Functional classification
* KEGG Orthology (KO) > Brite Hierarchies > Protein families: signaling and cellular processes > Exosome
* KEGG Orthology (KO) > Brite Hierarchies > Protein families: signaling and cellular processes > CD molecules
* Exosome > Exosomal proteins > Exosomal proteins of haemopoietic cells  (B-cell, T-cell, DC-cell, reticulocyte, and mast cell)
* CD molecules > Proteins

Name of this ortholog: CD3Z antigen, zeta polypeptide
KEGG ortholog K06453
Symbol: CD3Z, CD247

## Genes in model organisms
* Homo sapiens (human): CD247
* Mus musculus (house mouse): Cd247
* Rattus norvegicus (rat): Cd247
* Danio rerio (zebrafish): cd247l, cd247

## References
* Weissman AM et al. Molecular cloning and chromosomal localization of the human T-cell receptor zeta chain: distinction from the molecular CD3 complex. Proc Natl Acad Sci U S A 85:9709-13 (1988) PMID:2974162
* Eldor R et al. CD247, a novel T cell-derived diagnostic and prognostic biomarker for detecting disease progression and severity in patients with type 2 diabetes. Diabetes Care 38:113-8 (2015) doi:10.2337/dc14-1544
